Organism: Homo sapiens

Receptors in cell-cell communication lists:
1. FLRT1 (Leucine-rich repeat transmembrane protein FLRT1): listed by ConnectomeDB2025; most lists have ligand and receptor the other way round; inferred from the human pair; PMID 26633812
2. FLRT2 (Leucine-rich repeat transmembrane protein FLRT2): listed by ConnectomeDB2025; most lists have ligand and receptor the other way round; inferred from the human pair; PMID 21673655, 26633812
3. FLRT3 (Leucine-rich repeat transmembrane protein FLRT3): listed by ConnectomeDB2025; most lists have ligand and receptor the other way round; inferred from the human pair; PMID 26633812
4. ROBO4 (Roundabout homolog 4): listed by ConnectomeDB2025; PMID 21238923

Ligand: UNC5B
Protein name: Netrin receptor UNC5B